Apoa4 (MGI:MGI:88051)
Organism: Mus musculus
Type: Gene Ontology causal activity model

Annotated activities:
- Apoa4 acts causally upstream of or within regulation of intestinal cholesterol absorption [PMID 9323588]
Other statements:
- Apoa4 (located in extracellular region) [PMID 9300780]